Reaction: NADH + naphthazarin = 5,8-Dihydroxy-hydronaphthoquinone + NAD(+)
Not balanced or not checked.
Compounds:
- NADH (MNXM10; chebi:57945), C21H27N7O14P2, charge -2, SMILES NC(=O)C1=CN([C@@H]2O[C@H](COP(=O)([O-])OP(=O)([O-])OC[C@H]3O[C@@H](N4C=NC5=C4N=CN=C5N)[C@H](O)[C@@H]3O)[C@@H](O)[C@H]2O)C=CC1
- naphthazarin (MNXM739099; chebi:28849), C10H6O4, charge 0, SMILES O=C1C=CC(=O)C2=C1C(O)=CC=C2O
- 5,8-Dihydroxy-hydronaphthoquinone (MNXM164335; sabiorkM:25622)
- NAD(+) (MNXM8; chebi:57540), C21H26N7O14P2, charge -1, SMILES NC(=O)C1=CC=C[N+]([C@@H]2O[C@H](COP(=O)([O-])OP(=O)([O-])OC[C@H]3O[C@@H](N4C=NC5=C4N=CN=C5N)[C@H](O)[C@@H]3O)[C@@H](O)[C@H]2O)=C1

The same reaction in each source database:
- SABIO-RK: NADH + H+ + Naphthazarin = NAD+ + 5,8-Dihydroxy-hydronaphthoquinone

Names: NADH peroxidase
EC numbers: 1.11.1.1 (NADH peroxidase)
Source identifiers: SABIO-RK 11191
MetaNetX MNXR130302
